Congenital fibrosis of the extraocular muscles
KEGG disease H00838
Category: Nervous system disease

Congenital fibrosis of the extraocular muscles (CFEOM) describes a group of rare congenital eye movement disorders that result from the dysfunction of all or part of the oculomotor (CN 3) and the trochlear (CN 4) nerves, and/or the muscles these nerves innervate. CFEOM is characterized by non-progressive, restrictive ophthalmoplegia of the extraocular muscles and congenital blepharoptosis. Several clinical phenotypes for familial CFEOM have been delineated.

Genes
(CFEOM1, CFEOM3B) KIF21A (kinesin family member 21A)
(CFEOM2) PHOX2A (paired like homeobox 2A)
(CFEOM3A) TUBB3 (tubulin beta 3 class III)
(CFEOM5) COL25A1 (collagen type XXV alpha 1 chain)

Pathways
Phagosome (hsa04145)
Gap junction (hsa04540)

Networks
Regulation of kinetochore-microtubule interactions (nt06515)
Cytoskeleton in neurons (nt06541)

Classification
Human diseases in ICD-11 classification > 09 Diseases of the visual system > Strabismus or ocular motility disorders > 9C82  Disorders of extraocular muscles
Pathway-based classification of diseases > Cellular processes > nt06515  Regulation of kinetochore-microtubule interactions
Pathway-based classification of diseases > Cellular processes > nt06541  Cytoskeleton in neurons

Cross-references
ICD-11: 9C82.2
MeSH: C580012 C566587 C567572 C567739
OMIM: 135700 602078 600638 621655 621666 616219

References
Cooymans P et al. Congenital fibrosis of the extraocular muscles. Oman J Ophthalmol 3:70-4 (2010) PMID:18214786 [CFEOM1/2/3B]
Heidary G et al. Congenital fibrosis of the extraocular muscles. Semin Ophthalmol 23:3-8 (2008) PMID:18214786 [CFEOM1/2/3B]
Tischfield MA et al. Human TUBB3 mutations perturb microtubule dynamics, kinesin interactions, and axon guidance. Cell 140:74-87 (2010) PMID:20074521 [CFEOM3A/3A1/3A2]
Shinwari JM et al. Recessive mutations in COL25A1 are a cause of congenital cranial dysinnervation disorder. Am J Hum Genet 96:147-52 (2015) PMID:25500261 [CFEOM5]
